Pathway figure: The autotaxin-LPA-LPA1pathway
Paper: Autotaxin Emerges as a Therapeutic Target for Idiopathic Pulmonary Fibrosis. Andrew M. Tager. Am J Respir Cell Mol Biol. 2012 Nov;47(5):563-565. PMC3547105, F1
Text mining of the figure suggests these Homo sapiens genes: LPA, GAST, PC

Caption: The autotaxin-LPA-LPA1pathway. Generation of lysophosphatidic acid (LPA) by autotaxin, and LPA signaling through LPA1; both are required for bleomycin-induced pulmonary fibrosis in mice, and both have been implicated in the pathogenesis of idiopathic pulmonary fibrosis in humans. The majority of LPA in vivo appears to be produced by conversion of phospholipids such as phosphatidylcholine (PC) to lysophospholipids such as lysophosphatidylcholine (LPC) through the action of phospholipase A2 (PLA2) family members, followed by the conversion of these lysophospholipids to LPA through the lysophospholipase D activity of autotaxin. Once generated by autotaxin, LPA signals through specific cell surface G protein–coupled receptors: five high-affinity LPA receptors have been definitively established and designated LPA1 to LPA5; a lower-affinity receptor is likely to join the LPA receptor family as LPA6. LPA signaling specifically through LPA1 has pro-fibrotic effects on epithelial cells, endothelial cells, and fibroblasts, promoting epithelial cell apoptosis, inducing vascular leak, and directing fibroblast recruitment, proliferation, and persistence. LPA–LPA2signaling may also have pro-fibrotic effects, inducing activation of latent TGF-β by lung epithelial cells, although LPA signaling through LPA2 on leukocytes may serve to prevent excess innate immune activation after tissue injury.
